# large subunit ribosomal protein L27
KEGG ortholog K02899
Symbol: RP-L27, MRPL27, rpmA

[Pathways]
Ribosome (map03010)

[Functional classification]
KEGG Orthology (KO) > Brite Hierarchies > Protein families: genetic information processing > Ribosome
Ribosome > Ribosomal proteins > Mitochondria/ Chloroplast > Large subunit
Ribosome > Ribosomal proteins > Bacteria > Large subunit
Ribosomal proteins [br01610.html] > Ribosomal proteins in prokaryotes and eukaryotes

[Genes in model organisms]
Homo sapiens (human): MRPL27
Mus musculus (house mouse): Mrpl27
Drosophila melanogaster (fruit fly): mRpL27
Caenorhabditis elegans (nematode): Y54G11A.17
Saccharomyces cerevisiae (budding yeast): MRP7
Arabidopsis thaliana (thale cress): AT2G16930, AT5G15220, RPL27
Escherichia coli K-12 MG1655: rpmA
Bacillus subtilis subsp. subtilis 168: rpmA
Rattus norvegicus (rat): Mrpl27
Danio rerio (zebrafish): mrpl27
Schizosaccharomyces pombe (fission yeast): mrp7
Oryza sativa japonica (Japanese rice): CL27, 4335476, 4345523, 9271228
Mycobacterium tuberculosis H37Rv: rpmA
Pseudomonas aeruginosa PAO1: rpmA
Synechocystis sp. PCC 6803: rpl27

[Cross-references]
COG: COG0211
GO: 0005762 0022625

[References]
Maguire BA et al. Differential effects of replacing Escherichia coli ribosomal protein L27 with its homologue from Aquifex aeolicus. J Bacteriol 183:6565-72 (2001) doi:10.1128/JB.183.22.6565-6572.2001
